Regulated entity: RPS27A
Type: protein
Organism: Homo sapiens
Identifier: P62979
Protein name: Ubiquitin-ribosomal protein eS31 fusion protein

Curated causal relations that act on it:
1. UCHL3 (Ubiquitin carboxyl-terminal hydrolase isozyme L3) up-regulates the quantity of RPS27A by cleavage.
  Evidence (PMID 26235645; Homo sapiens, HeLa cell): Here we provide data suggesting that two of the four mammalian ubiquitin precursors, UBA52 and UBA80, are processed mostly post-translationally whereas the other two, UBB and UBC, probably undergo a combination of co- and post-translational processing. Using an unbiased biochemical approach we found that UCHL3, USP9X, USP7, USP5 and Otulin/Gumby/FAM105b are by far the most active DUBs acting on these precursors.
2. USP7 (Ubiquitin C-terminal hydrolase 7) up-regulates the quantity of RPS27A by cleavage.
  Evidence (PMID 26235645; Homo sapiens, HeLa cell): Here we provide data suggesting that two of the four mammalian ubiquitin precursors, UBA52 and UBA80, are processed mostly post-translationally whereas the other two, UBB and UBC, probably undergo a combination of co- and post-translational processing. Using an unbiased biochemical approach we found that UCHL3, USP9X, USP7, USP5 and Otulin/Gumby/FAM105b are by far the most active DUBs acting on these precursors.
3. USP9X (Ubiquitin carboxyl-terminal hydrolase 9X) up-regulates the quantity of RPS27A by cleavage.
  Evidence (PMID 26235645; Homo sapiens, HeLa cell): Here we provide data suggesting that two of the four mammalian ubiquitin precursors, UBA52 and UBA80, are processed mostly post-translationally whereas the other two, UBB and UBC, probably undergo a combination of co- and post-translational processing. Using an unbiased biochemical approach we found that UCHL3, USP9X, USP7, USP5 and Otulin/Gumby/FAM105b are by far the most active DUBs acting on these precursors.